Osteoblast cellular cholesterol homeostasis
Influence of Cholesterol on the Regulation of Osteoblast Function. Alena Akhmetshina, et al. Metabolites. 2023 Apr;13(4). PMC10143138, F2

Osteoblast cellular cholesterol homeostasis. (A) Exogenous LDL uptake in osteoblast via LDL-LDLR endocytosis is an important source of CE and TG for lysosomal hydrolysis. Lysosomal acid lipase (LAL)-mediated lipid catabolism leads to the release of free cholesterol and free fatty acids (FFA) for further cellular needs. (B) Cholesterol formation begins with acetyl-coenzyme A (CoA), two molecules of which are converted into acetoacetyl-CoA by acetyl-CoA acetyltransferase (ACAT). The first step in the mevalonate pathway from 3-hydroxy-3-methylglutaryl (HMG)-CoA to mevalonate is catalyzed by HMG-CoA reductase (HMGCR), which is the main target of statins. This figure was created using Biorender.com (accessed on 13 March 2023).

Automatic matches of the figure's words to Homo sapiens gene names (unchecked): LDLR, TG, HMGCR
